MNXR171748: reaction in the MetaNetX namespace

Reaction: hexadecanoate (MNXM108) + an N-aryl-1-hexadecanoyl-sn-glycero-3-phosphoethanolamine (MNXM743597) = an N-aryl-1,2-dihexadecanoyl-sn-glycero-3-phosphoethanolamine (MNXM743596) + H2O (WATER)
Not balanced or not checked.
Compounds:
- hexadecanoate (MNXM108; chebi:7896), C16H31O2, charge -1, SMILES CCCCCCCCCCCCCCCC(=O)[O-]
- an N-aryl-1-hexadecanoyl-sn-glycero-3-phosphoethanolamine (MNXM743597; chebi:145396), C21H42NO7P*, charge -1, SMILES [*]NCCOP(=O)([O-])OC[C@H](O)COC(=O)CCCCCCCCCCCCCCC
- an N-aryl-1,2-dihexadecanoyl-sn-glycero-3-phosphoethanolamine (MNXM743596; chebi:145395), C37H72NO8P*, charge -1, SMILES [*]NCCOP(=O)([O-])OC[C@@H](COC(=O)CCCCCCCCCCCCCCC)OC(=O)CCCCCCCCCCCCCCC
- H2O (WATER; mnx:WATER), H2O, charge 0, SMILES [H]O[H]

The same reaction in each source database:
- Rhea 62048: an N-aryl-1,2-dihexadecanoyl-sn-glycero-3-phosphoethanolamine + H2O = an N-aryl-1-hexadecanoyl-sn-glycero-3-phosphoethanolamine + hexadecanoate + H(+)
